One subsystem of Curated model of A. baumannii ATCC 19606 (BioModels MODEL2406250008), a genome-scale metabolic model of Acinetobacter baumannii ATCC 19606 = CIP 70.34 = JCM 6841: 10 reactions and 8 genes.

1. 6-Carboxyhexanoyl-CoA:L-alanine C-carboxyhexanoyltransferase (decarboxylating), EC 2.3.1.47
   L-Alanine + 6-Carboxyhexanoyl-CoA <-> CO2 + CoA + 8-Amino-7-oxononanoate  (cytoplasm)
   Genes: PROKKA_00388

2. S-Adenosyl-L-methionine:8-amino-7-oxononanoate aminotransferase, EC 2.6.1.62
   S-Adenosyl-L-methionine + 8-Amino-7-oxononanoate <-> S-Adenosyl-4-methylthio-2-oxobutanoate + 7,8-Diaminononanoate  (cytoplasm)
   Genes: PROKKA_00389

3. 7,8-Diaminononanoate:carbon-dioxide cyclo-ligase, EC 6.3.3.3
   CO2 + 7,8-Diaminononanoate + ATP <-> Dethiobiotin + Orthophosphate + ADP  (cytoplasm)
   Genes: PROKKA_00386

4. biotin synthase, EC 2.8.1.6
   Dethiobiotin + Sulfur -> Biotin  (cytoplasm)
   Genes: PROKKA_03149

5. biotin:CoA ligase (AMP-forming), EC 6.2.1.11, 6.3.4.9, 6.3.4.10, 6.3.4.11, 6.3.4.15
   ATP + Biotin -> Diphosphate + Biotinyl-5'-AMP  (cytoplasm)
   Genes: PROKKA_00400

6. Biotinyl-5'-AMP:apo-[carboxylase] ligase (AMP-forming), EC 6.3.4.9, 6.3.4.10, 6.3.4.11, 6.3.4.15
   Biotinyl-5'-AMP + Apo-[carboxylase] -> AMP + Holo-[carboxylase]  (cytoplasm)
   Genes: PROKKA_00400

7. S-adenosyl-L-methionine:malonyl-[acyl-carrier protein] O-methyltransferase, EC 2.1.1.197
   S-Adenosyl-L-methionine + Malonyl-[acyl-carrier protein] <-> S-Adenosyl-L-homocysteine + Malonyl-[acp] methyl ester  (cytoplasm)
   Genes: PROKKA_00387

8. malonyl-[acyl-carrier protein]-methyl-ester:malonyl-[acyl-carrier protein]  C-acyltransferase, EC 2.3.1.41, 2.3.1.179
   Malonyl-[acyl-carrier protein] + Malonyl-[acp] methyl ester -> CO2 + Acyl-carrier protein + 3-Ketoglutaryl-[acp] methyl ester  (cytoplasm)
   Genes: PROKKA_01021

9. pimeloyl-[acyl-carrier protein]-methyl-ester hydrolase, EC 3.1.1.85
   H2O + Pimeloyl-[acyl-carrier protein] methyl ester <-> Methanol + Pimeloyl-[acyl-carrier protein]  (cytoplasm)
   Genes: PROKKA_00390

10. glutaryl-[acp]-methyl-ester:malonyl-[acyl-carrier protein] C-acyltransferase (decarboxylating), EC 2.3.1.41, 2.3.1.179
   Malonyl-[acyl-carrier protein] + Glutaryl-[acp] methyl ester -> CO2 + Acyl-carrier protein + 3-Ketopimeloyl-[acp] methyl ester  (cytoplasm)
   Genes: PROKKA_01021

Subsystem: Biotin metabolism